Anticancer Mechanisms of Salinomycin in Breast Cancer and Its Clinical Applications
Anticancer Mechanisms of Salinomycin in Breast Cancer and Its Clinical Applications. Hui Wang, et al. Front Oncol. 2021;11:654428. PMC8350729, F2

Mechanisms of the anticancer activity of salinomycin in breast cancer (BC) cells. Salinomycin inhibits cell proliferation in BC cells through the Hedgehog and Wnt signaling pathways. Additionally, salinomycin is capable of inhibiting Wnt signaling by blocking the phosphorylation of LRP6 or by ER stress, which leads to apoptosis in BC cells. Moreover, salinomycin induces the apoptosis of BC cells by increasing DNA damage or intracellular ROS level, thereby influencing the p53 and caspase cascade separately. Salinomycin also induces autophagy by increasing intracellular ROS level, which is accompanied by MAPK signaling pathway activation. Furthermore, salinomycin can affect the cell membrane potential and reduce the level of ATP to induce mitophagy and mitoptosis. Moreover, salinomycin inhibits angiogenesis through the VEGF signaling pathway.

Possible Homo sapiens genes, matched automatically to the figure's text: HIF1A, STAT3, MTOR, SMO, GLI1, BCL2, PARP1, BAX, CCND1, JUN
Possible Mus musculus genes, matched automatically to the figure's text: Hif1a, Stat3, Mtor, Smo, Gli1, Bcl2, Parp1, Bax, Ccnd1, Jun
